# Neurokinin B
KEGG compound C16098
Also called: Neuromedin K; Tachykinin-3

## Properties
  Formula: C55H79N13O14S2
  Exact mass: 1209.5311
  Mol weight: 1210.43
  Sequence: Asp Met His Asp Phe Phe Val Gly Leu Met-NH2
  Type: Peptide
  Organism: Homo sapiens

## Pathways
  Neuroactive ligand signaling (map04082)

## Classification
  Bioactive peptides > Neuropeptides > Tachykinin

## Cross-references
  PubChem: 47205408
  ChEBI: 80312
  J-GLOBAL: J260.381K
